Complex: Arf1-Ap1g1-Ap1b1 complex
Species: Rattus norvegicus
Database: CORUM
Functions: protein binding; vesicle-mediated transport
Purification: coimmunoprecipitation
Reference: PMID 10807927

Subunits (3):
- Ap1b1 (adaptor related protein complex 1 subunit beta 1): AP-1 complex subunit beta-1 
- Ap1g1 (adaptor related protein complex 1 subunit gamma 1): Adaptor-related protein complex 1, gamma 1 subunit, isoform CRA_b 
- Arf1 (ARF GTPase 1): ADP-ribosylation factor 1
